Mechanisms of lncRNA-Mediated Multidrug Resistance and the Clinical Application Prospects of lncRNAs in Breast Cancer
The Mechanisms of lncRNA-Mediated Multidrug Resistance and the Clinical Application Prospects of lncRNAs in Breast Cancer. Pingting Ye, et al. Cancers (Basel). 2022 May;14(9):2101. PMC9103444, F3

Overview of the apoptosis pathways (lncRNA H19 is used as example clarifying the mechanism). The intrinsic pathway of apoptosis is initiated by the cell itself in response to cytotoxic stimuli. The extrinsic pathway is initiated via death receptors stimulated by death ligands. When caspase 3 is activated, the two pathways merge and lead to cell death []. Bax channels, Bcl-2-associated protein X channels; Bcl-2, B-cell lymphoma 2; Bcl-xL, B-cell lymphoma extra-large; Mcl-1 induced myeloid leukemia cell differentiation protein 1; DISC, death inducing signalling complex.

Candidate Homo sapiens genes, from OCR of the figure and alias matching: BAX, MCL1, H19
